Biotransformation rule bt0020: terminal Alkyne -> Aldehyde (EAWAG-BBD)

Aerobic Likelihood: Unlikely
EAWAG-BBD Reaction(s):
- Acetylene (C#C) + H2O => Acetaldehyde; catalysed by acetylene hydratase (EC 4.2.1.112); reference: Kanner D, Bartha R. J Bacteriol (1982) 150(2): 989-92.
Enzymes whose known reactions match this rule in silico (enviLink): acetylene hydratase (EC 4.2.1.112).